Pathway figure: P38 MAPK signaling pathway
Paper: Use of p38 MAPK Inhibitors for the Treatment of Werner Syndrome. Mark C. Bagley, et al. Pharmaceuticals (Basel). 2010 Jun;3(6):1842-1872. PMC4033955, F3
Text mining of the figure suggests these Homo sapiens genes: MAP3K1, MAP3K4, MAPK12, MAPK13, TNF, KCNA3, MAPK10, MAP2K3, MAP3K11, MAPK8, MAPK9, TNFSF14, MAP2K6, MAPK11, MAPK14, MAPK3, MAPK1, HSPB1

Caption: The p38 MAPK signaling pathway.
